Text mining of the figure suggests these Homo sapiens genes: STAT3, CXCL1, CCL2, ARG1, CCL1

Caption: Mechanisms underlying sex-associated function of epithelial STAT3 signaling in K-ras mutant lung cancer. Our findings suggest that there is a differential regulation of NF-κB activation in K-ras mutant STAT3-deficient lung epithelium within sex, and estrogen signaling plays a protective role in females by reducing the activation of NF-κB pathway and subsequent induction of an anti-tumor immune response. It also suggests that activation of NF-κB pathway in the lung of male mice drives the tumor-promoting effect of STAT3 deficiency probably by induction of IL-6 and CXCL1, and subsequent recruitment of neutrophils and induction of a pro-tumor immunosuppressive response
Paper: Sex specific function of epithelial STAT3 signaling in pathogenesis of K-ras mutant lung cancer. Mauricio S. Caetano, et al. Nat Commun. 2018;9:4589. PMC6214980, F7
Pathway figure: Sex-associated function of epithelial STAT3 signaling in K-ras mutant lung cancer
